Data on one enzyme class from the literature (BRENDA)
Reaction: N5-phenyl-L-glutamine + H2O = L-glutamate + aniline

Takeo, M.; Ohara, A.; Sakae, S.; Okamoto, Y.; Kitamura, C.; Kato, D.; Negoro, S. Function of a glutamine synthetase-like protein in bacterial aniline oxidation via gamma-glutamylanilide (2013), J. Bacteriol., 195, 4406-4414.
Organisms: Acinetobacter sp., Acinetobacter sp. YAA
Natural substrates and products: a recombinant Pseudomonas strain harboring only atdA2 hydrolyzes gamma-glutamate into aniline, reversing the gamma-glutamate formation by AtdA1, a glutamine synthetase (GS)-like protein, EC 6.3.1.18 [Acinetobacter sp.]; N5-phenyl-L-glutamine + H2O -> L-glutamate + aniline [Acinetobacter sp.]
Function: metabolism (the enzyme, encoded by gene atdA2, is involved in aniline oxidation as a part of the aniline degradation gene cluster, catechol is the major oxidation product from aniline, gamma-glutamate is an intermediate to catechol and a direct substrate for the dioxygenase. Acinetobacter sp. strain YAA has an aniline degradation gene cluster on the plasmid pYA1, the cluster consists of 14 genes (atdA1 to atdA5 and atdRSBCDEFGH) required for the conversion of aniline into tricarboxylic acid cycle intermediates. Putative aniline oxidation mechanism of Acinetobacter sp. YAA, pathway overview) [Acinetobacter sp.]; physiological function (enzyme AtdA2 prevents gamma-glutamate accumulation that is harmful to the cell) [Acinetobacter sp.]
Cloning: gene atdA2, recombinant expression in enzyme-deficient, non-catechol-degrading Pseudomonas putida strain KT2440 [Acinetobacter sp.]

Enzyme: EC 3.5.1.123: gamma-glutamylanilide hydrolase.
Class: Hydrolases > Acting on carbon-nitrogen bonds, other than peptide bonds > In linear amides
Synonyms: atdA2, glutamine amidotransferase-like protein
MetaCyc pathways: aniline degradation
Takeo 2013, Names used: atdA2 [Acinetobacter sp.]; glutamine amidotransferase-like protein [Acinetobacter sp.]